# MORC3 protein (gene MORC3, UniProt A7E3B0, BMDBP02346)

Organism: Bos taurus
Type: enzyme
General function: Involved in ATP binding

## Associated metabolites
Zinc